Relations of Homo sapiens PLA1A in Comparative Toxicogenomics Database, through Pathway Commons
This database curates links between chemicals and genes. Its gene-to-gene pairs are inferred by rule, often only because both genes are linked to the same chemical, so the cited papers may not show a direct effect.

PLA1A is affected by (-)-demecolcine [PMID 23649840]; 2,3,7,8-tetrachlorodibenzodioxine [PMID 21570461, 22298810, 26377647, 34747641]; 6alpha-methylprednisolone [PMID 20573295]; CGP 52608 [PMID 28238834]; GW 7647 [PMID 31628012]; Resveratrol [PMID 23557933]; S-(1,2-dichlorovinyl)-L-cysteine [PMID 35811015]; Vincristine [PMID 23649840]; aflatoxin B1 [PMID 19770486, 20106945, 25378103, 27153756]; aristolochic acid A [PMID 33212167]; arsenite(3-) [PMID 22959463]; beclomethasone [PMID 20573295]; benzo[a]pyrene [PMID 27901495, 30157460]; bilirubin IXalpha [PMID 20196124]; cisplatin [PMID 27392435]; cyclosporin A [PMID 20106945, 27989131]; dexamethasone [PMID 20573295]; ethyl methanesulfonate [PMID 23649840]; fenofibrate [PMID 25572481]; formaldehyde [PMID 23649840]; lipopolysaccharide [PMID 17321000, 20573295, 35811015]; methotrexate [PMID 20573295]; nickel atom [PMID 24768652]; paracetamol [PMID 29067470]; prednisolone [PMID 20573295].
PLA1A is affected by silicon dioxide [PMID 25895662]; sodium arsenite [PMID 29301061, 29319823, 32844245]; valproic acid [PMID 29154799]; zoledronic acid [PMID 24714768].
PLA1A is in a complex with RORA.